Pathway figure: Inhibition of Myocardial Cell Apoptosis Is Important Mechanism for Ginsenoside in the Limitation of Myocardial Ischemia/Reperfusion Injury
Paper: Inhibition of Myocardial Cell Apoptosis Is Important Mechanism for Ginsenoside in the Limitation of Myocardial Ischemia/Reperfusion Injury. Zhihan Chen, et al. Front Pharmacol. 2022;13:806216. PMC8921549, F5
Automatic matches of the figure's words to Homo sapiens gene names (unchecked): RB1, KEAP1, BAX

Caption: PI3K/Akt-mediated signaling pathway of ginsenoside in relieving MC apoptosis. PI3K, phosphatidylinositol-3-kinase; MAPK, mitogen-activated protein kinase; Keap1, Kelch-like ECH-associated protein 1; Nrf2, nuclear factor E2–related factor 2; HO-1, heme oxygenase-1; ERK, extracellular signal–regulated kinase; Cyt-C, cytochrome C; eNOS, endothelial nitric oxide synthase; NF-κB, nuclear factor of kappaB; NO, nitric oxide.
